ModelSEED biochemistry: EC 6.3.1

50 reactions.

rxn04053 (rxn04053): 2 L-Glutamate + Cob(II)yrinate diamide => 2 H2O + 2 ATP + 2 L-Glutamine + Cobyrinate. EC 6.3.1.-; not balanced as written (MI:-:5/C:-20/H:-30/N:-10/O:-28/P:-6|CI:5)
RXN-11338.c (rxn21649): ATP + NH3 + N-acetylmuramoyl-L-alanyl-D-isoglutaminyl-N-(beta-D-asparatyl)-L-lysyl-D-alanyl-D-alanine-diphosphoundecaprenyl-N-acetylglucosamine <=> PPi + AMP + H+ + N-acetylmuramoyl-L-alanyl-D-isoglutaminyl-N-(beta-D-asparaginyl)-L-lysyl-D-alanyl-D-alanine-diphosphoundecaprenyl-N-acetylglucosamine. EC 6.3.1.-; dG'0 -5.0 +/- 0.6 kcal/mol (eQuilibrator); MetaCyc RXN-11338
L-aspartate:ammonia ligase (AMP-forming) (rxn00340): ATP + NH3 + L-Aspartate <=> PPi + AMP + H+ + L-Asparagine. EC 6.3.1.1, 6.3.5.4; KEGG R00483; MetaCyc ASNSYNA-RXN, RXN-22734; BiGG ASNS2; Rhea 11372, 11373, 11374, 11375; also called L-asparagine synthetase; asparagine synthetase; asparaginesynthetase; aspartate-ammonia ligase
asparagine synthetase (rxn29993): ATP + NH3 + L-Aspartate <=> PPi + AMP + H+ + L-Asparagine. EC 6.3.1.1, 6.3.5.4; KEGG R00483; MetaCyc ASNSYNA-RXN, RXN-22734; BiGG ASNS2; Rhea 11372, 11373, 11374, 11375; also called L-Aspartate:ammonia ligase (AMP-forming); L-asparagine synthetase; L-aspartate:ammonia ligase (AMP-forming); asparaginesynthetase; obsolete duplicate of rxn00340
L-Glutamate:ammonia ligase (ADP-forming) (rxn00187): ATP + NH3 + L-Glutamate <=> ADP + Phosphate + L-Glutamine + H+. EC 6.3.1.2; dG'0 -4.1 +/- 0.6 kcal/mol (openTECR); KEGG R00253; MetaCyc GLUTAMINESYN-RXN; BiGG GLN1, GLNS, GLNS_i; Rhea 16169, 16170, 16171, 16172; also called Glutamine synthetase; L-glutamine synthetase; glutamate---ammonia ligase; glutamate--ammonia ligase
Undecaprenyl-diphospho-N-acetylmuramoyl-(N-acetylglucosamine)- (rxn03406): ATP + NH3 + Undecaprenyl-diphospho-N-acetylmuramoyl-(N-acetylglucosamine)-L-alanyl-D-glutamyl-L-lysyl-D-alanyl-D-alanine <=> ADP + Phosphate + H+ + Undecaprenyl-diphospho-N-acetylmuramoyl-(N-acetylglucosamine)-L-alanyl-D-glutaminyl-L-lysyl-D-alanyl-D-alanine. EC 6.3.1.2; BiGG GLNSP1; also called L-alanyl-D-glutamyl-L-lysyl-D-alanyl-D-alanine:ammonia ligase; glutamine synthetase (uaaAgld); glutamine synthetase, putative
Undecaprenyl-diphospho-N-acetylmuramoyl-(N-acetylglucosamine)- (rxn03409): ATP + NH3 + Undecaprenyl-diphospho-N-acetylmuramoyl--N-acetylglucosamine-L-ala-D-glu-meso-2-6-diaminopimeloyl-D-ala-D-ala <=> ADP + Phosphate + H+ + Undecaprenyl-diphospho-N-acetylmuramoyl-(N-acetylglucosamine)-L-alanyl-D-glutaminyl-meso-2,6-diaminopimeloyl-D-alanyl-D-alanine. EC 6.3.1.2; BiGG GLNSP3; also called L-alanyl-D-glutamyl-meso-2,6-diaminopimeloyl-D-alanyl-D-; alanine:ammonia ligase (ADP-forming); glutamine synthetase (uaagmda); glutamine synthetase, putative
glutamate-ammonia ligase (rxn19835): ATP + NH3 + L-Glutamate <=> ADP + Phosphate + L-Glutamine + H+. EC 6.3.1.2; dG'0 -4.1 +/- 0.6 kcal/mol (openTECR); KEGG R00253; MetaCyc GLUTAMINESYN-RXN; BiGG GLN1, GLNS, GLNS_i; Rhea 16169, 16170, 16171, 16172; also called Glutamine synthetase; L-Glutamate:ammonia ligase (ADP-forming); L-glutamate:ammonia ligase (ADP-forming); L-glutamine synthetase; obsolete duplicate of rxn00187, rxn19836, rxn30022, rxn34791, rxn34792
glutamate-ammonia ligase (rxn19836): ATP + NH3 + L-Glutamate <=> ADP + Phosphate + L-Glutamine + H+. EC 6.3.1.2; dG'0 -4.1 +/- 0.6 kcal/mol (openTECR); KEGG R00253; MetaCyc GLUTAMINESYN-RXN; BiGG GLN1, GLNS, GLNS_i; Rhea 16169, 16170, 16171, 16172; also called Glutamine synthetase; L-Glutamate:ammonia ligase (ADP-forming); L-glutamate:ammonia ligase (ADP-forming); L-glutamine synthetase; obsolete duplicate of rxn00187, rxn19835, rxn30022, rxn34791, rxn34792
glutamine synthetase (rxn30022): ATP + NH3 + L-Glutamate <=> ADP + Phosphate + L-Glutamine + H+. EC 6.3.1.2; dG'0 -4.1 +/- 0.6 kcal/mol (openTECR); KEGG R00253; MetaCyc GLUTAMINESYN-RXN; BiGG GLN1, GLNS, GLNS_i; Rhea 16169, 16170, 16171, 16172; also called L-Glutamate:ammonia ligase (ADP-forming); L-glutamate:ammonia ligase (ADP-forming); L-glutamine synthetase; glutamate---ammonia ligase; obsolete duplicate of rxn00187, rxn19835, rxn19836, rxn34791, rxn34792
glutamine synthetase, putative (rxn31278): ATP + NH3 + Undecaprenyl-diphospho-N-acetylmuramoyl-(N-acetylglucosamine)-L-alanyl-D-glutamyl-L-lysyl-D-alanyl-D-alanine <=> ADP + Phosphate + H+ + Undecaprenyl-diphospho-N-acetylmuramoyl-(N-acetylglucosamine)-L-alanyl-D-glutaminyl-L-lysyl-D-alanyl-D-alanine. EC 6.3.1.2; BiGG GLNSP1; also called L-alanyl-D-glutamyl-L-lysyl-D-alanyl-D-alanine:ammonia ligase; Undecaprenyl-diphospho-N-acetylmuramoyl-(N-acetylglucosamine)-; glutamine synthetase (uaaAgld); obsolete duplicate of rxn03406
glutamine synthetase, putative (rxn31279): ATP + NH3 + Undecaprenyl-diphospho-N-acetylmuramoyl--N-acetylglucosamine-L-ala-D-glu-meso-2-6-diaminopimeloyl-D-ala-D-ala <=> ADP + Phosphate + H+ + Undecaprenyl-diphospho-N-acetylmuramoyl-(N-acetylglucosamine)-L-alanyl-D-glutaminyl-meso-2,6-diaminopimeloyl-D-alanyl-D-alanine. EC 6.3.1.2; BiGG GLNSP3; also called L-alanyl-D-glutamyl-meso-2,6-diaminopimeloyl-D-alanyl-D-; Undecaprenyl-diphospho-N-acetylmuramoyl-(N-acetylglucosamine)-; alanine:ammonia ligase (ADP-forming); glutamine synthetase (uaagmda); obsolete duplicate of rxn03409
Glutamate-Ammonia Lyase (rxn33952): ATP + NH3 + L-Glutamate <=> ADP + Phosphate + H+ + Glutamine. EC 6.3.1.2; dG'0 -4.1 +/- 0.6 kcal/mol (openTECR)
Glutamate-Ammonia Lyase (rxn33953): ATP + NH3 + L-Glutamate <=> ADP + Phosphate + H+ + Glutamine. EC 6.3.1.2; dG'0 -4.1 +/- 0.6 kcal/mol (openTECR); obsolete duplicate of rxn33952
glutamate---ammonia ligase, chloroplast (rxn34791): ATP + NH3 + L-Glutamate <=> ADP + Phosphate + L-Glutamine + H+. EC 6.3.1.2; dG'0 -4.1 +/- 0.6 kcal/mol (openTECR); KEGG R00253; MetaCyc GLUTAMINESYN-RXN; BiGG GLN1, GLNS, GLNS_i; Rhea 16169, 16170, 16171, 16172; also called Glutamine synthetase; L-Glutamate:ammonia ligase (ADP-forming); L-glutamate:ammonia ligase (ADP-forming); L-glutamine synthetase; obsolete duplicate of rxn00187, rxn19835, rxn19836, rxn30022, rxn34792
glutamate---ammonia ligase, mitochondria (rxn34792): ATP + NH3 + L-Glutamate <=> ADP + Phosphate + L-Glutamine + H+. EC 6.3.1.2; dG'0 -4.1 +/- 0.6 kcal/mol (openTECR); KEGG R00253; MetaCyc GLUTAMINESYN-RXN; BiGG GLN1, GLNS, GLNS_i; Rhea 16169, 16170, 16171, 16172; also called Glutamine synthetase; L-Glutamate:ammonia ligase (ADP-forming); L-glutamate:ammonia ligase (ADP-forming); L-glutamine synthetase; obsolete duplicate of rxn00187, rxn19835, rxn19836, rxn30022, rxn34791
L-Aspartate:ammonia ligase (ADP-forming) (rxn00339): ATP + NH3 + L-Aspartate <=> ADP + Phosphate + H+ + L-Asparagine. EC 6.3.1.4; KEGG R00482; MetaCyc 6.3.1.4-RXN; Rhea 14197, 14198, 14199, 14200; also called asparagine synthetase (ADP-forming); asparagine synthetase (adenosine diphosphate-forming); aspartate-ammonia ligase (ADP-forming)
deamido-NAD+:ammonia ligase (AMP-forming) (rxn00138): ATP + NH3 + Deamido-NAD <=> NAD + PPi + AMP + H+. EC 6.3.1.5, 6.3.5.1; dG'0 -4.7 +/- 0.7 kcal/mol (eQuilibrator); KEGG R00189; MetaCyc NAD-SYNTH-NH3-RXN; BiGG NADS1, NADS1m, NADS1n, QNS1_1, QNS1_2; Rhea 21188, 21189, 21190, 21191; also called Deamino-NAD+:ammonia ligase (AMP-forming); Glutamine-dependent NAD(+) synthetase; NAD synthase; NAD synthase (nh3)
NAD synthase (nh3) (rxn30039): ATP + NH3 + Deamido-NAD <=> NAD + PPi + AMP + H+. EC 6.3.1.5, 6.3.5.1; dG'0 -4.7 +/- 0.7 kcal/mol (eQuilibrator); KEGG R00189; MetaCyc NAD-SYNTH-NH3-RXN; BiGG NADS1, NADS1m, NADS1n, QNS1_1, QNS1_2; Rhea 21188, 21189, 21190, 21191; also called Deamino-NAD+:ammonia ligase (AMP-forming); Glutamine-dependent NAD(+) synthetase; NAD synthase; NAD synthase (nh4); obsolete duplicate of rxn00138, rxn30193, rxn30412, rxn32216
Glutamine-dependent NAD(+) synthetase (rxn30193): ATP + NH3 + Deamido-NAD <=> NAD + PPi + AMP + H+. EC 6.3.1.5, 6.3.5.1; dG'0 -4.7 +/- 0.7 kcal/mol (eQuilibrator); KEGG R00189; MetaCyc NAD-SYNTH-NH3-RXN; BiGG NADS1, NADS1m, NADS1n, QNS1_1, QNS1_2; Rhea 21188, 21189, 21190, 21191; also called Deamino-NAD+:ammonia ligase (AMP-forming); NAD synthase; NAD synthase (nh3); NAD synthase (nh4); obsolete duplicate of rxn00138, rxn30039, rxn30412, rxn32216
NAD synthase (nh3), nuclear (rxn30412): ATP + NH3 + Deamido-NAD <=> NAD + PPi + AMP + H+. EC 6.3.1.5, 6.3.5.1; dG'0 -4.7 +/- 0.7 kcal/mol (eQuilibrator); KEGG R00189; MetaCyc NAD-SYNTH-NH3-RXN; BiGG NADS1, NADS1m, NADS1n, QNS1_1, QNS1_2; Rhea 21188, 21189, 21190, 21191; also called Deamino-NAD+:ammonia ligase (AMP-forming); Glutamine-dependent NAD(+) synthetase; NAD synthase; NAD synthase (nh3); obsolete duplicate of rxn00138, rxn30039, rxn30193, rxn32216
NAD(+) synthetase (rxn32216): ATP + NH3 + Deamido-NAD <=> NAD + PPi + AMP + H+. EC 6.3.1.5, 6.3.5.1; dG'0 -4.7 +/- 0.7 kcal/mol (eQuilibrator); KEGG R00189; MetaCyc NAD-SYNTH-NH3-RXN; BiGG NADS1, NADS1m, NADS1n, QNS1_1, QNS1_2; Rhea 21188, 21189, 21190, 21191; also called Deamino-NAD+:ammonia ligase (AMP-forming); Glutamine-dependent NAD(+) synthetase; NAD synthase; NAD synthase (nh3); obsolete duplicate of rxn00138, rxn30039, rxn30193, rxn30412
L-Glutamate:ethylamine ligase (ADP-forming) (rxn02096): ATP + L-Glutamate + Ethylamine <=> ADP + Phosphate + H+ + L-Theanine. EC 6.3.1.6; dG'0 -3.7 +/- 0.6 kcal/mol (eQuilibrator); KEGG R02929; MetaCyc RXN-12905; Rhea 20525, 20526, 20527, 20528; also called N5-ethyl-L-glutamine synthetase; N5-ethylglutamine synthetase; glutamate-ethylamine ligase; theanine synthetase
4-Methylene-L-glutamate:ammonia ligase (AMP-forming) (rxn01956): ATP + NH3 + 4-Methylene-L-glutamate <=> PPi + AMP + H+ + 4-Methylene-L-glutamine. EC 6.3.1.7; dG'0 -6.5 +/- 0.6 kcal/mol (eQuilibrator); KEGG R02711; MetaCyc 4-METHYLENEGLUTAMATE--AMMONIA-LIGASE-RXN; Rhea 13853, 13854, 13855, 13856; also called 4-methyleneglutamate-ammonia ligase; 4-methyleneglutamine synthetase
gamma-L-glutamyl-L-cysteinyl-glycine:spermidine ligase (ADP-forming) (rxn01403): ATP + GSH + Spermidine => ADP + Phosphate + H+ + Glutathionylspermidine. EC 6.3.1.8, 6.3.1.9; dG'0 -3.6 +/- 0.6 kcal/mol (eQuilibrator); KEGG R01917; MetaCyc GSPSYN-RXN; BiGG GSPMDS; Rhea 21272, 21273, 21274, 21275; also called Glutathionylspermidine synthetase; [spermidine is numbered so that atom N-1 is in the amino group of; gamma-L-glutamyl-L-cysteinyl-glycine:spermidine ligase (ADP-forming) [spermidine is numbered so that atom N-1 is in the amino group of the aminopropyl part of the molecule]; glutathione:spermidine ligase (ADP-forming)
unnamed reaction (rxn47459): ATP + GSH + Spermidine => ADP + Phosphate + H+. EC 6.3.1.8; MetaCyc GSPSYN-RXN; not balanced as written (MI:C:-17/H:-36/N:-6/O:-5/S:-1|CI:-2)
glutathionylspermidine:glutathione ligase (ADP-forming) (rxn02706): ATP + GSH + Glutathionylspermidine => ADP + Phosphate + H+ + TSH. EC 6.3.1.9; dG'0 -4.0 +/- 0.6 kcal/mol (eQuilibrator); KEGG R03822; MetaCyc 6.3.1.9-RXN; Rhea 21532, 21533, 21534, 21535; also called trypanothione synthase
glutathione:spermine ligase (ADP-forming) (rxn12042): ATP + GSH + Spermine => ADP + Phosphate + H+ + Glutathionylspermine. EC 6.3.1.9; dG'0 -3.2 +/- 0.6 kcal/mol (eQuilibrator); KEGG R08352
glutathione:glutathionylspermine ligase (ADP-forming) (rxn12043): ATP + GSH + Glutathionylspermine => ADP + Phosphate + H+ + Bis(glutathionyl)spermine. EC 6.3.1.9; dG'0 -3.6 +/- 0.6 kcal/mol (eQuilibrator); KEGG R08353
glutathione:aminopropylcadaverine ligase (ADP-forming) (rxn12044): ATP + GSH + Aminopropylcadaverine => ADP + Phosphate + H+ + Glutathionylaminopropylcadaverine. EC 6.3.1.9; dG'0 -3.6 +/- 0.6 kcal/mol (eQuilibrator); KEGG R08354
glutathione:glutathionylaminopropylcadaverine ligase (ADP-forming) (rxn12045): ATP + GSH + Glutathionylaminopropylcadaverine => ADP + Phosphate + H+ + Homotrypanothione. EC 6.3.1.9; dG'0 -4.0 +/- 0.6 kcal/mol (eQuilibrator); KEGG R08355
adenosylcobyric acid:(R)-1-aminopropan-2-yl phosphate ligase (rxn04384): ATP + (R)-1-Aminopropan-2-yl phosphate + Adenosylcobyric acid <=> ADP + Phosphate + H+ + Adenosyl cobinamide phosphate. EC 6.3.1.10; KEGG R06529; MetaCyc RXN-6261; BiGG ADCOBAPS, ADCPS2; Rhea 21896, 21897, 21898, 21899; also called CbiB; adenosylcobinamide-phosphate synthase; adenosylcobyric acid:(R)-1-aminopropan-2-yl phosphate ligase (ADP-forming)
adenosylcobyric acid:(R)-1-aminopropan-2-ol ligase (ADP-forming) (rxn05054): ATP + 1-Aminopropan-2-ol + Adenosylcobyric acid <=> ADP + Phosphate + H+ + Adenosyl cobinamide. EC 6.3.1.10; KEGG R07302; Rhea 12572, 12573, 12574, 12575
adenosylcobinamide-phosphate synthase (rxn19001): ATP + Adenosylcobyric acid + 1-Aminopropan-2-ol <=> ADP + Phosphate + H+ + Adenosyl cobinamide. EC 6.3.1.10; MetaCyc 6.3.1.10-RXN; BiGG ADCPS1; also called CbiB; adenosylcobyric acid:(R)-1-aminopropan-2-ol ligase (ADP-forming); adenosylcobyric acid:(R)-1-aminopropan-2-yl phosphate ligase (ADP-forming)
adenosylcobinamide-phosphate synthase (rxn24142): ATP + (R)-1-Aminopropan-2-yl phosphate + Adenosylcobyric acid <=> ADP + Phosphate + H+ + Adenosyl cobinamide phosphate. EC 6.3.1.10; KEGG R06529; MetaCyc RXN-6261; BiGG ADCOBAPS, ADCPS2; Rhea 21896, 21897, 21898, 21899; also called CbiB; adenosylcobyric acid:(R)-1-aminopropan-2-yl phosphate ligase; adenosylcobyric acid:(R)-1-aminopropan-2-yl phosphate ligase (ADP-forming); obsolete duplicate of rxn04384
glutamate putrescine ligase (rxn05123): ATP + L-Glutamate + Putrescine <=> ADP + Phosphate + H+ + gamma-L-Glutamylputrescine. EC 6.3.1.11; dG'0 -2.0 +/- 0.7 kcal/mol (eQuilibrator); KEGG R07414; MetaCyc RXN0-3901; BiGG GGLUPTS, GGPTRCS; Rhea 13633, 13634, 13635, 13636; also called L-glutamate:putrescine ligase (ADP-forming); YcjK; gamma glutamyl putrescine synthase; gamma-glutamylputrescine synthetase
unnamed reaction (rxn41010): ATP + L-Glutamate + Putrescine => ADP + Phosphate + H+. EC 6.3.1.11; MetaCyc RXN0-3901; not balanced as written (MI:C:-9/H:-20/N:-3/O:-3|CI:-1)
D-aspartate:[beta-GlcNAc-(1->4)-Mur2Ac(oyl-L-Ala-gamma-D-Glu-L-Lys-D-Ala-D-Ala)]n ligase (ADP-forming) (rxn16433): ATP + D-Aspartate + [beta-GlcNAc-(1->4)-Mur2Ac(oyl-L-Ala-gamma-D-Glu-L-Lys-D-Ala-D-Ala)]n <=> ADP + Phosphate + H+ + [beta-GlcNAc-(1->4)-Mur2Ac(oyl-L-Ala-gamma-D-Glu-6-N-(beta-D-Asp)-L-Lys-D-Ala-D-Ala)]n. EC 6.3.1.12; KEGG R09590; Rhea 10752, 10753, 10754, 10755
Aslfm (rxn19002): ATP + D-Aspartate + GlcNAc-(1->4)-MurNAc(oyl-L-Ala-gamma-D-Glu-L-Lys-D-Ala-D-Ala)-diphosphoundecaprenol <=> ADP + Phosphate + H+ + N-acetylmuramoyl-L-alanyl-D-glutamyl-N-(beta-D-asparatyl)-L-lysyl-D-alanyl-D-alanine-diphosphoundecaprenyl-N-acetylglucosamine. EC 6.3.1.12; dG'0 -6.6 +/- 0.5 kcal/mol (eQuilibrator); MetaCyc 6.3.1.12-RXN; also called D-aspartate ligase; D-aspartate:[beta-GlcNAc-(1->4)-Mur2Ac(oyl-L-Ala-gamma-D-Glu-L-Lys-D-Ala-D-Ala)]n ligase (ADP-forming); D-aspartic acid-activating enzyme; UDP-MurNAc-pentapeptide:D-aspartate ligase
RXN-11342.c (rxn21653): ATP + D-Aspartate + GlcNAc-(1->4)-MurNAc(oyl-L-Ala-gamma-D-iGln-L-Lys-D-Ala-D-Ala)-diphosphoundecaprenol <=> ADP + Phosphate + H+ + N-acetylmuramoyl-L-alanyl-D-isoglutaminyl-N-(beta-D-asparatyl)-L-lysyl-D-alanyl-D-alanine-diphosphoundecaprenyl-N-acetylglucosamine. EC 6.3.1.12; dG'0 -6.1 +/- 0.5 kcal/mol (eQuilibrator); MetaCyc RXN-11342
RXN-11344.c (rxn21655): ATP + D-Aspartate + GlcNAc-(1->4)-MurNAc(oyl-L-Ala-gamma-D-iGln-L-Lys-D-Ala)-diphosphoundecaprenol <=> ADP + Phosphate + H+ + N-acetylmuramoyl-L-alanyl-D-isoglutaminyl-N-(beta-D-asparatyl)-L-lysyl-D-alanine-diphosphoundecaprenyl-N-acetylglucosamine. EC 6.3.1.12; dG'0 -6.1 +/- 0.5 kcal/mol (eQuilibrator); MetaCyc RXN-11344
L-cysteine:1-O-(2-amino-2-deoxy-alpha-D-glucopyranosyl)-1D-myo-inositol ligase (AMP-forming) (rxn16434): ATP + L-Cysteine + 1-O-(2-Amino-2-deoxy-alpha-D-glucopyranosyl)-1D-myo-inositol => PPi + AMP + 1-O-[2-(L-Cysteinamido)-2-deoxy-alpha-D-glucopyranosyl]-1D-myo-inositol. EC 6.3.1.13; KEGG R09591; MetaCyc RXN1G-121; Rhea 26176, 26177, 26178, 26179; also called Cys:GlcN-Ins ligase; L-cysteine:1D-myo-inositol 2-amino-2-deoxy-alpha-D-glucopyranoside ligase; MshC; MshC ligase
diphthine:ammonia ligase (ADP-forming) (rxn06425): ATP + NH3 + Diphthine <=> ADP + Phosphate + H+ + Diphthamide. EC 6.3.1.14, 6.3.2.22; KEGG R03613; not balanced as written (MI:+:1)
diphthamide synthetase (rxn19570): ATP + NH3 + DIPHTINE <=> ADP + Phosphate + H+ + DIPHTHAMIDE. EC 6.3.1.14; MetaCyc DIPHTINE--AMMONIA-LIGASE-RXN; also called diphthamide synthase; diphthine-ammonia ligase; diphthine:ammonia ligase (ADP-forming); not balanced as written (MI:+:1)
unnamed reaction (rxn45614): ATP + NH3 + DIPHTINE <=> PPi + AMP + H+ + DIPHTHAMIDE. EC 6.3.1.14; MetaCyc DIPHTINE--AMMONIA-LIGASE-RXN; not balanced as written (MI:+:1)
3-dimethylallyl-4-hydroxybenzoate:3-amino-4,7-dihydroxycoumarin ligase (AMP-forming) (rxn40247): ATP + 3-Dimethylallyl-4-hydroxybenzoate + 3-Amino-4,7-dihydroxycoumarin <=> PPi + AMP + 8-Demethylnovobiocic acid. EC 6.3.1.15; KEGG R10453; MetaCyc RXN-14547; Rhea 36699, 36700, 36701, 36702
citrate:L-glutamate ligase (ADP-forming) (rxn40419): ATP + L-Glutamate + Citrate <=> ADP + Phosphate + H+ + beta-Citryl-L-glutamate. EC 6.3.1.17; KEGG R10677; MetaCyc RXN-15266; Rhea 40043, 40044, 40045, 40046
L-glutamate---aniline ligase (rxn44195): ATP + L-Glutamate + Aniline <=> ADP + Phosphate + N-glutamylanilide. EC 6.3.1.18; MetaCyc RXN-14637; Rhea 41648, 41649, 41650, 41651
unnamed reaction (rxn47447): ATP + alpha-Aminoadipate carrier protein LysW + Protein-L-lysine <=> ADP + Phosphate + H+ + N6-Pup-gamma-L-glutamyl-protein-L-lysine. EC 6.3.1.19; MetaCyc RXN-16707
unnamed reaction (rxn41348): ATP + (R)-Lipoic acid + BCCP-monomers <=> PPi + AMP + H+ + Lipoyl-Protein-N6-lipoyllysine. EC 6.3.1.20; MetaCyc RXN-17127